EC 2.7.11.24: mitogen-activated protein kinase (BRENDA) (part 8 of 24)

Inhibitors (-) (continued):
- p38alpha kinase inhibitor AMG 2372 minimally inhibits the kinase activity of p38delta; Homo sapiens [Wang 1997a]
- pheromones can influence the phosphorylation of MAPKs; Saccharomyces cerevisiae [Schwartz 2004]
- phosphorylation of p38alpha occurs in vivo only in absence of growth factor in primary erythroid progenitors; Homo sapiens [Uddin 2004]
- phosphorylation of the enzyme by MAPK kinase MEK activates the enzyme. U0126, a specific inhibitor of MEK (MAPK kinase), blocks the activation of MAPK3/1 and subsequently of EGF-mediated downstream MAPK3/1 pathway; Ovis aries [Ni 2015]
- roscovitine is a poor inhibitor of MAPKs; Homo sapiens [Bain 2003]
- some monounsaturated fatty acids inhibit p38 MAPK via selective protein-lipid interactions; Mus musculus [Koeberle 2015]
- structural basis for inhibitor selectivity for p38 over other MAPKs such as ERK or JNK, overview; Mus musculus [Fitzgerald 2003]
- synthesis of 3-amino-7-phthalazinylbenzoisoxazole-based inhibitors, structure-activity realationship, overview; Homo sapiens [Pettus 2008]
- synthesis of benzothiazole based inhibitors of p38alpha MAP kinase; Rattus norvegicus [Liu 2008a]
- synthesis of diverse inhibitors, inhibitor binding structures and inhibition mechanism, overview; Homo sapiens [Laufer 2008]
- synthesis of peptides behaving as pseudosubstrates, determination of inhibitory potential; eukaryota [Kemp 1991]
- wild-type Hog1 phosphorylation is unaffected by 1-NM-PP1; Saccharomyces cerevisiae [Westfall 2006]
- (1R)-2-([4-[4-(4-fluorophenyl)-1-(2-methoxyethyl)-2-(methylsulfanyl)-1H-imidazol-5-yl]pyridin-2-yl]amino)cyclohexanol; Homo sapiens [Laufer 2008]
- (1R,2S)-2-[([4-[4-(4-fluorophenyl)-1-(2-methoxyethyl)-2-(methylsulfanyl)-1H-imidazol-5-yl]pyridin-2-yl]amino)methyl]cyclohexanol; Homo sapiens [Laufer 2008]
- (2R)-2-([4-[4-(4-fluorophenyl)-1-(2-methoxyethyl)-2-(methylsulfanyl)-1H-imidazol-5-yl]pyridin-2-yl]amino)propan-1-ol; Homo sapiens [Laufer 2008]
- (2S)-2-([6-[(2-aminobenzyl)amino]-9-(1-methylethyl)-9H-purin-2-yl]amino)butan-1-ol; Solanum peruvianum [Hyun 2010]
- (2S,3S)-2-[(R)-4-[4-(2-hydroxy-ethoxy)-phenyl]-2,5-dioxo-imidazolidin-1-yl]-3-phenyl-N-(4-propionyl-thiazol-2-yl)-butyramide (RO4927350); Homo sapiens [Daouti 2009]
- (3-amino-1-oxido-2-phenylpyridin-4-yl)(phenyl)methanone; Homo sapiens [Lumeras 2009]
- (3R)-3-([4-[3-(4-chlorophenyl)-1H-pyrazol-4-yl]pyrimidin-2-yl]amino)butanoic acid; Homo sapiens [Humphries 2009]
- (E)-3-(2,4-dimethoxyphenyl)-N-(4-[3-(4-fluorophenyl)-5-isopropylisoxazol-4-yl]pyridin-2-yl)acrylamide; Mus musculus [Peifer 2009]
- (E)-3-(2,4-dimethoxyphenyl)-N-(4-[5-(4-fluorophenyl)-2-methanesulfinyl-3H-imidazol-4-yl]pyridin-2-yl)acrylamide; Mus musculus [Peifer 2009]
- (E)-3-(2,4-dimethoxyphenyl)-N-(4-[5-(4-fluorophenyl)-2-methylsulfanyl-3H-imidazol-4-yl]pyridin-2-yl)acrylamide; Mus musculus [Peifer 2009]
- (hydroxy-2-naphthalenylmethyl)phosphonic acid (inhibits the insulin receptor tyrosine kinase, IC50 is 0.01 mM); eukaryota [Kemp 1991]
- (R)-2-(sec-butylamino)-N-(2-methyl-5-(methylcarbamoyl)phenyl) thiazole-5-carboxamide (i.e. BMS-640994, a potent and efficacious p38alpha MAP kinase inhibitor; inhibition of p38alpha MAP kinase); Homo sapiens [Hynes 2008]
- (R)-N-(2-hydroxyl-1-phenylethyl)-4-[5-methyl-2-(phenylamino)-pyrimidin-4-yl]-1H-pyrrole-2-carboxamide; Homo sapiens [Aronov 2009]
- (S)-4-[2-(2,3-dimethylphenylamino)-5-methylpyrimidin-4-yl]-N-[1-(3-chlorophenyl)-2-hydroxyethyl]-1H-pyrrole-2-carboxamide; Homo sapiens [Aronov 2009]
- (S)-4-[2-(2-chlorophenylamino)-5-methylpyrimidin-4-yl]-N-[1-phenyl-2-hydroxyethyl]-1H-pyrrole-2-carboxamide; Homo sapiens [Aronov 2009]
- (S)-4-[2-(2-ethylphenylamino)-5-methylpyrimidin-4-yl]-N-[1-(3-chlorophenyl)-2-hydroxyethyl]-1H-pyrrole-2-carboxamide; Homo sapiens [Aronov 2009]
- (S)-4-[2-(2-ethylphenylamino)-5-methylpyrimidin-4-yl]-N-[1-phenyl-2-hydroxyethyl]-1H-pyrrole-2-carboxamide; Homo sapiens [Aronov 2009]
- (S)-4-[2-(2-fluorophenylamino)-5-methylpyrimidin-4-yl]-N-[1-phenyl-2-hydroxyethyl]-1H-pyrrole-2-carboxamide; Homo sapiens [Aronov 2009]
- (S)-4-[2-(2-hydroxyphenylamino)-5-methylpyrimidin-4-yl]-N-[1-phenyl-2-hydroxyethyl]-1H-pyrrole-2-carboxamide; Homo sapiens [Aronov 2009]
- (S)-4-[2-(2-methylphenylamino)-5-methylpyrimidin-4-yl]-N-[1-(3-chlorophenyl)-2-hydroxyethyl]-1H-pyrrole-2-carboxamide; Homo sapiens [Aronov 2009]
- (S)-4-[2-(2-methylphenylamino)-5-methylpyrimidin-4-yl]-N-[1-phenyl-2-hydroxyethyl]-1H-pyrrole-2-carboxamide; Homo sapiens [Aronov 2009]
- (S)-4-[2-(2-trifluoromethylphenylamino)-5-methylpyrimidin-4-yl]-N-[1-phenyl-2-hydroxyethyl]-1H-pyrrole-2-carboxamide; Homo sapiens [Aronov 2009]
- (S)-4-[2-(3-fluoro-2-methylphenylamino)-5-methylpyrimidin-4-yl]-N-[1-(3-chlorophenyl)-2-hydroxyethyl]-1H-pyrrole-2-carboxamide; Homo sapiens [Aronov 2009]
- (S)-4-[2-(4-chloro-2-fluorophenylamino)-5-methylpyrimidin-4-yl]-N-[1-(3-chlorophenyl)-2-hydroxyethyl]-1H-pyrrole-2-carboxamide; Homo sapiens [Aronov 2009]
- (S)-4-[2-(4-chloro-2-methylphenylamino)-5-methylpyrimidin-4-yl]-N-[1-(3-chlorophenyl)-2-hydroxyethyl]-1H-pyrrole-2-carboxamide; Homo sapiens [Aronov 2009]
- (S)-4-[2-(benzo[d]1,3-dioxolylamino)-5-methylpyrimidin-4-yl]-N-[1-(3-chlorophenyl)-2-hydroxyethyl]-1H-pyrrole-2-carboxamide; Homo sapiens [Aronov 2009]
- (S)-N-(2-hydroxyl-1-phenylethyl)-4-[5-methyl-2-(phenylamino)-pyrimidin-4-yl]-1H-pyrrole-2-carboxamide; Homo sapiens [Aronov 2009]
- (S)-N-[1-(3-chlorophenyl)-2-hydroxyethyl]-4-[-2-(2,2-difluorobenzo[d][1,3]dioxol-4-ylamino)-5-methylpyrimidin-4-yl]-1H-pyrrole-2-carboxamide; Homo sapiens [Aronov 2009]
- (S)-N-[1-(3-chlorophenyl)-2-hydroxyethyl]-4-[-2-(2,3-dihydro-1H-inden-4-ylamino)-5-methylpyrimidin-4-yl]-1H-pyrrole-2-carboxamide; Homo sapiens [Aronov 2009]
- (S)-N-[1-(3-chlorophenyl)-2-hydroxyethyl]-4-[-2-(2,3-dihydrobenzo[b][1,4]dioxin-5-ylamino)-5-methylpyrimidin-4-yl]-1H-pyrrole-2-carboxamide; Homo sapiens [Aronov 2009]
- (S)-N-[1-(3-chlorophenyl)-2-hydroxyethyl]-4-[5-methyl-2(5,6,7,8-tetrahydronaphthalen-1-ylamino)pyrimidin-4-yl]-1H-pyrrole-2-carboxamide; Homo sapiens [Aronov 2009]
- (S)-N-[1-(3-chlorophenyl)-2-hydroxyethyl]-4-[5-methyl-2-(phenylamino)pyrimidin-4-yl]-1H-pyrrole-2-carboxamide; Homo sapiens [Aronov 2009]
- (S)-N-[1-(3-fluorophenyl)-2-hydroxyethyl]-4-[5-methyl-2-(phenylamino)pyrimidin-4-yl]-1H-pyrrole-2-carboxamide; Homo sapiens [Aronov 2009]
- (S)-N-[1-(3-methylphenyl)-2-hydroxyethyl]-4-[5-methyl-2-(phenylamino)pyrimidin-4-yl]-1H-pyrrole-2-carboxamide; Homo sapiens [Aronov 2009]
- 1,4-diamino-2,3-dicyano-1,4-bis(o-aminophenylmercapto)butadiene (U0126); Rattus norvegicus [Stamboulian 2010]
- 1-((S)-4-(6-(3-(cyclopropylamino)-6-methylbenzo[d]isoxazol-7-yl)phthalazin-1-yl)-3-methylpiperazin-1-yl)ethanone; Homo sapiens [Pettus 2008]
- 1-(2,6-dichloro-phenyl)-1-(4-(4-fluorophenyl)thiazol-2-yl)urea; Homo sapiens [Kim 2008]
- 1-(2,6-dichloro-phenyl)-5-(2,4-difluoro-phenyl)-7-piperazin-1-yl-3,4-dihydro-1H-quinazolin-2-one (highly selective for p38 isozyme alpha wild-type with IC50 of 3.2 nM, the IC50 for mutants G110A and G110D are 37 nM and 56 nM, respectively, no inhibition of JNK3, JNK2, and ERK); Mus musculus [Fitzgerald 2003]
- 1-(2,6-dichloro-phenyl)-5-(2,4-difluoro-phenyl)-7-piperidin-4-yl-3,4-dihydro-1H-quinolin-2-one (highly selective for p38 isozyme alpha wild-type with IC50 of 0.74 nM, the IC50 for mutants G110A and G110D are 26 nM and 67 nM, respectively, no inhibition of JNK3, JNK2, and ERK); Mus musculus [Fitzgerald 2003]
- 1-(2,6-dichloro-phenyl)-6-(2,4-difluoro-phenylsulfanyl)-7-(1,2,3,6-tetrahydro-pyridin-4-yl)-3,4-dihydro-1H-pyrido[3,2-d]pyrimidin-2-one (highly selective for p38 isozyme alpha wild-type with IC50 of 4.3 nM, the IC50 for mutants G110A and G110D are 61 nM and 160 nM, respectively, no inhibition of JNK3, JNK2, and ERK); Mus musculus [Fitzgerald 2003]
- 1-([4-[4-(4-fluorophenyl)-1-(2-methoxyethyl)-2-(methylsulfanyl)-1H-imidazol-5-yl]pyridin-2-yl]amino)propan-2-ol; Homo sapiens [Laufer 2008]
- 1-([4-[4-(4-fluorophenyl)-2-(methylsulfanyl)-1H-imidazol-5-yl]pyridin-2-yl]amino)propan-2-ol; Homo sapiens [Laufer 2008]
- 1-methyl-2-[(5-nitro-1,3-thiazol-2-yl)sulfanyl]-1H-benzimidazole; Homo sapiens [De 2009a]
- 2,2'-(1,3,4-thiadiazole-2,5-diyl)bis(sulfanediyl)dithiazole-5-carboxylic acid; Mammalia [De 2009b]
- 2,2'-[[6-(benzylamino)-9-(1-methylethyl)-9H-purin-2-yl]imino]diethanol; Solanum peruvianum [Hyun 2010]
- 2,2'-disulfanediylbis(1,3-benzothiazole); Homo sapiens [De 2009a]
- 2,5-bis(3-nitrobenzylthio)-1,3,4-thiadiazole; Mammalia [De 2009b]
- 2,5-bis(4-fluorobenzylthio)-1,3,4-thiadiazole; Mammalia [De 2009b]
- 2,5-bis(4-methoxybenzylthio)-1,3,4-thiadiazole; Mammalia [De 2009b]
- 2,5-bis(4-nitrobenzylthio)-1,3,4-thiadiazole; Mammalia [De 2009b]
- 2,5-bis(5-nitrothiazol-2-ylthio)-1,3,4-thiadiazole; Mammalia [De 2009b]
- 2,5-bis(benzylthio)-1,3,4-thiadiazole; Mammalia [De 2009b]
- 2-(2'-amino-3'-methoxyphenyl)oxanaphthalen-4-one (PD98059); Rattus norvegicus [Fahrenholz 2009]
- 2-(2-[[6-(benzylamino)-9-(1-methylethyl)-9H-purin-2-yl]amino]ethoxy)ethanol; Solanum peruvianum [Hyun 2010]
- 2-(2-amino-3-methoxyphenyl)-4H-1-benzopyran-4-one (PD98059); Rattus norvegicus [Chang 2010]
- 2-(3-tert-butyl-1-methyl-1H-pyrazol-5-yl)-N-[4-(2-morpholin-4-ylethoxy)naphthalen-1-yl]-2-oxoacetamide; Homo sapiens [Montalban 2008]
- 2-(4-(2,3-dihydrobenzo[b][1,4]dioxin-6-yl)-5-phenyl-4H-1,2,4-triazol-3-ylthio)-5-nitrothiazole; Mammalia [De 2009b]
- 2-(4-(2,4-dichlorophenyl)-5-(1-methyl-1H-pyrrol-2-yl)-4H-1,2,4-triazol-3-ylthio)-5-nitrothiazole; Mammalia [De 2009b]
- 2-(4-(3-methoxyphenyl)-5-phenyl-4H-1,2,4-triazol-3-ylthio)-5-nitrothiazole; Mammalia [De 2009b]
- 2-(4-(furan-2-ylmethyl)-5-(naphthalen-1-yl)-4H-1,2,4-triazol-3-ylthio)-5-nitrothiazole; Mammalia [De 2009b]
- 2-(4-chlorphenyl)-4-(4-fluorophenyl)-5-pyridin-4-yl-1,2-dihydropyrazol-3-one; Homo sapiens [Patel 2008]
- 2-(4-fluorophenyl)-3-(2-isopropylaminopyridin-4-yl)pyrido[2,3-b]pyrazine; Mus musculus [Koch 2010]
- 2-(4-fluorophenyl)-3-(pyridin-4-yl)pyrido[2,3-b]pyrazine; Mus musculus [Koch 2010]
- 2-(4-fluorophenyl)-3-(pyridin-4-yl)quinoxaline; Mus musculus [Koch 2010]
- 2-(4-fluorophenyl)-3-pyridin-4-ylpyrido[3,4-b]pyrazine; Mus musculus [Koch 2010]
- 2-(4-fluorophenyl)-6,7-dimethyl-3-pyridin-4-ylquinoxaline; Mus musculus [Koch 2010]
- 2-(4-fluorophenyl)-6-methoxy-3-(pyridin-4-yl)quinoxaline; Mus musculus [Koch 2010]
- 2-(4-fluorophenyl)-N-[4-(3-(4-fluorophenyl)-5-isopropylisoxazol-4-yl)pyridin-2-yl]acetamide; Mus musculus [Peifer 2009]
- 2-(5-tert-butyl-2-methylfuran-3-yl)-2-oxo-N-[4-(pyrimidin-2-ylamino)-5,8-dihydronaphthalen-1-yl]acetamide; Homo sapiens [Montalban 2008]
- 2-(5-tert-butyl-2-methylfuran-3-yl)-2-oxo-N-[4-(pyrimidin-4-ylamino)-5,8-dihydronaphthalen-1-yl]acetamide; Homo sapiens [Montalban 2008]
- 2-(5-tert-butyl-2-methylfuran-3-yl)-N-(4-[[6-(morpholin-4-ylmethyl)pyridin-3-yl]methyl]-5,8-dihydronaphthalen-1-yl)-2-oxoacetamide; Homo sapiens [Montalban 2008]
- 2-(5-tert-butyl-2-methylfuran-3-yl)-N-[4-(2-morpholin-4-ylethoxy)naphthalen-1-yl]-2-oxoacetamide; Homo sapiens [Montalban 2008]
- 2-([4-[4-(4-fluorophenyl)-1-(2-methoxyethyl)-2-(methylsulfanyl)-1H-imidazol-5-yl]pyridin-2-yl]amino)propan-1-ol; Homo sapiens [Laufer 2008]
- 2-([4-[4-(4-fluorophenyl)-2-(methylsulfanyl)-1H-imidazol-5-yl]pyridin-2-yl]amino)-3-methylbutan-1-ol; Homo sapiens [Laufer 2008]
- 2-([4-[4-(4-fluorophenyl)-2-(methylsulfanyl)-1H-imidazol-5-yl]pyridin-2-yl]amino)butan-1-ol; Homo sapiens [Laufer 2008]
- 2-([4-[4-(4-fluorophenyl)-2-(methylsulfanyl)-1H-imidazol-5-yl]pyridin-2-yl]amino)ethanol; Homo sapiens [Laufer 2008]
- 2-([4-[4-(4-fluorophenyl)-2-(methylsulfanyl)-1H-imidazol-5-yl]pyridin-2-yl]amino)propan-1-ol; Homo sapiens [Laufer 2008]
- 2-([6-[(3-methylbut-2-en-1-yl)amino]-9-(1-methylethyl)-9H-purin-2-yl]amino)ethanol; Solanum peruvianum [Hyun 2010]
- 2-([9-methyl-6-[(3-methylbut-2-en-1-yl)amino]-9H-purin-2-yl]amino)ethanol; Solanum peruvianum [Hyun 2010]
- 2-([[2-[[(1S)-1-(hydroxymethyl)propyl]amino]-9-(1-methylethyl)-9H-purin-6-yl]amino]methyl)phenol; Solanum peruvianum [Hyun 2010]
- 2-([[2-[[1-(hydroxymethyl)-2-methylbutyl]amino]-9-(1-methylethyl)-9H-purin-6-yl]amino]methyl)phenol; Solanum peruvianum [Hyun 2010]
- 2-([[9-(1-methylethyl)-2-(4-prop-2-yn-1-ylpiperazin-1-yl)-9H-purin-6-yl]amino]methyl)phenol; Solanum peruvianum [Hyun 2010]
- 2-([[9-(1-methylethyl)-2-piperazin-1-yl-9H-purin-6-yl]amino]methyl)phenol; Solanum peruvianum [Hyun 2010]
- 2-([[9-(1-methylethyl)-2-propyl-9H-purin-6-yl]amino]methyl)phenol; Solanum peruvianum [Hyun 2010]
- 2-(benzyloxy)-4-[4-(4-fluorophenyl)-2-(methylsulfanyl)-1H-imidazol-5-yl]pyridine; Homo sapiens [Laufer 2008]
- 2-(ethylamino)-N-[5-(ethylcarbamoyl)-2-methylphenyl]-4-methyl-1,3-thiazole-5-carboxamide (inhibition of p38alpha MAP kinase); Homo sapiens [Hynes 2008]
- 2-(ethylsulfanyl)-4-[4-(4-fluorophenyl)-2-(methylsulfanyl)-1H-imidazol-5-yl]pyridine; Homo sapiens [Laufer 2008]
- 2-[(1,5-dimethylhexyl)oxy]-4-[4-(4-fluorophenyl)-2-(methylsulfanyl)-1H-imidazol-5-yl]pyridine; Homo sapiens [Laufer 2008]
- 2-[(1-methylethyl)amino]-N-[2-methyl-5-(1H-pyrazol-5-ylcarbamoyl)phenyl]-1,3-thiazole-5-carboxamide (inhibition of p38alpha MAP kinase); Homo sapiens [Hynes 2008]
- 2-[(1-methylethyl)amino]-N-[2-methyl-5-(methylcarbamoyl)phenyl]-1,3-thiazole-5-carboxamide (inhibition of p38alpha MAP kinase); Homo sapiens [Hynes 2008]
- 2-[(1-methylethyl)amino]-N-[2-methyl-5-[(1-methyl-1H-pyrazol-5-yl)carbamoyl]phenyl]-1,3-thiazole-5-carboxamide (inhibition of p38alpha MAP kinase); Homo sapiens [Hynes 2008]
- 2-[(2,4-difluorophenyl)amino]-10,11-dihydro-5H-dibenzo[a,d][7]annulen-5-one; Mammalia [Karcher 2009]
- 2-[(2,4-difluorophenyl)amino]-5H-dibenzo[a,d][7]annulen-5-one; Mammalia [Karcher 2009]
- 2-[(2,4-dinitrophenyl)sulfanyl]-1,3-benzoxazole; Homo sapiens [De 2009a]
- 2-[(2-amino-4-fluorophenyl)amino]-10,11-dihydro-5H-dibenzo[a,d][7]annulen-5-one; Mammalia [Karcher 2009]
- 2-[(2-aminophenyl)amino]-10,11-dihydro-5H-dibenzo[a,d][7]annulen-5-one; Mammalia [Karcher 2009]
- 2-[(2-aminophenyl)amino]-5H-dibenzo[a,d][7]annulen-5-one; Mammalia [Karcher 2009]
- 2-[(2-methoxyethyl)amino]-N-[2-methyl-5-(methylcarbamoyl)phenyl]-1,3-thiazole-5-carboxamide (inhibition of p38alpha MAP kinase); Homo sapiens [Hynes 2008]
- 2-[(5-nitro-1,3-thiazol-2-yl)sulfanyl]-1,3-benzothiazole; Homo sapiens [De 2009a]
- 2-[(5-nitro-1,3-thiazol-2-yl)sulfanyl]-1,3-benzoxazole; Homo sapiens [De 2009a]
- 2-[(5-nitro-1,3-thiazol-2-yl)sulfanyl]-1H-benzimidazole; Homo sapiens [De 2009a]
- 2-[(5-nitro-1,3-thiazol-2-yl)sulfanyl]-1H-benzimidazole-5-sulfonic acid; Homo sapiens [De 2009a]
- 2-[(5-nitro-1,3-thiazol-2-yl)sulfanyl]-5-(trifluoromethyl)-1H-benzimidazole; Homo sapiens [De 2009a]
- 2-[(5-nitro-1,3-thiazol-2-yl)sulfanyl][1,3]thiazolo[4,5-b]pyridine; Homo sapiens [De 2009a]
- 2-[(6-amino-9H-purin-2-yl)amino]ethanol; Solanum peruvianum [Hyun 2010]
- 2-[3-tert-butyl-1-(3-methylphenyl)-1H-pyrazol-5-yl]-2-(hydroxyamino)-N-[4-(2-morpholin-4-ylethoxy)naphthalen-1-yl]acetamide; Homo sapiens [Montalban 2008]
- 2-[4-[3-(4-chlorophenyl)-4-pyrimidin-4-yl-1H-pyrazol-5-yl]piperidin-1-yl]-2-oxoethanol; Homo sapiens [Kim 2008]
- 2-[6-(benzylamino)-2-[(2-hydroxyethyl)amino]-9H-purin-9-yl]ethanol; Solanum peruvianum [Hyun 2010]
- 2-[[6-(benzylamino)-9-(1-methylethyl)-9H-purin-2-yl]amino]ethanol; Solanum peruvianum [Hyun 2010]
- 2-[[6-(benzylamino)-9-(1-methylethyl)-9H-purin-2-yl]sulfanyl]ethanol; Solanum peruvianum [Hyun 2010]
- 2-bromo-N-[3-chloro-2-(4-prop-2-en-1-ylpiperazin-1-yl)phenyl]-1,3-thiazole-5-carboxamide; Homo sapiens [Shin 2009]
- 2-bromothiazole-5-carboxylic acid (inhibition of p38alpha MAP kinase); Homo sapiens [Hynes 2008]
- 2-chloro-4-[4-(4-fluorophenyl)-2-(methylsulfanyl)-1H-imidazol-5-yl]pyridine; Homo sapiens [Laufer 2008]
- 2-chloro-4-[4-(4-fluorophenyl)-2-(phenylsulfanyl)-1H-imidazol-5-yl]pyridine; Homo sapiens [Laufer 2008]
- 2-chloro-N-(cyclohexylmethyl)-9H-purin-6-amine; Solanum peruvianum [Hyun 2010]
- 2-fluoro-4-[2-(methylsulfanyl)-4-[3-(trifluoromethyl)phenyl]-1H-imidazol-5-yl]pyridine; Homo sapiens [Laufer 2008]
- 2-fluoro-4-[2-(phenylsulfanyl)-4-[3-(trifluoromethyl)phenyl]-1H-imidazol-5-yl]pyridine; Homo sapiens [Laufer 2008]
- 2-fluoro-4-[4-(4-fluorophenyl)-2-(methylsulfanyl)-1H-imidazol-5-yl]pyridine; Homo sapiens [Laufer 2008]
- 2-fluoro-4-[4-(4-fluorophenyl)-2-(phenylsulfanyl)-1H-imidazol-5-yl]pyridine; Homo sapiens [Laufer 2008]
- 3-(3-bromo-4-[(2,4-difluorobenzyl)oxy]-6-methyl-2-oxopyridin-1(2H)-yl)-N,4-dimethylbenzamide (PH-797804, ATP-competitive, readily reversible inhibitor of the alpha isoform of human p38 MAP kinase); Homo sapiens [Hope 2009]
- 3-(4-fluorophenyl)-2-(2-isopropylaminopyridin-4-yl)pyrido[2,3-b]pyrazine; Mus musculus [Koch 2010]
- 3-(4-fluorophenyl)-2-(pyridin-4-yl)pyrido[2,3-b]pyrazine; Mus musculus [Koch 2010]
- 3-(4-fluorophenyl)-2-pyridin-4-ylpyrido[3,4-b]pyrazine; Mus musculus [Koch 2010]
- 3-(4-fluorophenyl)-6-methoxy-2-(pyridin-4-yl)quinoxaline; Mus musculus [Koch 2010]
- 3-([4-[2-(cyclopropylamino)pyrimidin-4-yl]-5-(4-fluorophenyl)-1H-imidazol-1-yl]methyl)benzamide; Homo sapiens [Kim 2008]
- 3-([4-[2-(cyclopropylamino)pyrimidin-4-yl]-5-(4-fluorophenyl)-1H-imidazol-1-yl]methyl)benzonitrile; Homo sapiens [Kim 2008]
- 3-([4-[2-(cyclopropylamino)pyrimidin-4-yl]-5-(4-fluorophenyl)-1H-imidazol-2-yl]methyl)benzamide; Homo sapiens [Kim 2008]
- 3-([4-[2-(cyclopropylamino)pyrimidin-4-yl]-5-(4-fluorophenyl)-1H-imidazol-2-yl]methyl)benzonitrile; Homo sapiens [Kim 2008]
- 3-([4-[3-(tetrahydro-2H-pyran-3-yl)-1H-pyrazol-4-yl]pyrimidin-2-yl]amino)cyclohexanol; Homo sapiens [Humphries 2009]
- 3-([4-[4-(4-fluorophenyl)-2-(methylsulfanyl)-1H-imidazol-5-yl]pyridin-2-yl]amino)propan-1-ol; Homo sapiens [Laufer 2008]
- 3-([5-[2-(cyclopropylamino)pyrimidin-4-yl]-4-(4-fluorophenyl)-1H-imidazol-1-yl]methyl)benzamide; Homo sapiens [Kim 2008]
- 3-([5-[2-(cyclopropylamino)pyrimidin-4-yl]-4-(4-fluorophenyl)-1H-imidazol-1-yl]methyl)benzonitrile; Homo sapiens [Kim 2008]
- 3-([[2-(heptylamino)-9-(1-methylethyl)-9H-purin-6-yl]amino]methyl)phenol; Solanum peruvianum [Hyun 2010]
- 3-([[2-[[1-(hydroxymethyl)-2-methylbutyl]amino]-9-(1-methylethyl)-9H-purin-6-yl]amino]methyl)phenol; Solanum peruvianum [Hyun 2010]
- 3-([[2-[[1-(hydroxymethyl)propyl]amino]-9-(1-methylethyl)-9H-purin-6-yl]amino]methyl)phenol; Solanum peruvianum [Hyun 2010]
- 3-[(2,4-difluorophenyl)amino]dibenzo[b,e]oxepin-11(6H)-one; Mammalia [Karcher 2009]
- 3-[(2-amino-4-fluorophenyl)amino]dibenzo[b,e]oxepin-11(6H)-one; Mammalia [Karcher 2009]
- 3-[(2-aminophenyl)amino]dibenzo[b,e]oxepin-11(6H)-one; Mammalia [Karcher 2009]
- 3-[(4-[2-(methylsulfanyl)-4-[3-(trifluoromethyl)phenyl]-1H-imidazol-5-yl]pyridin-2-yl)amino]propan-1-ol; Homo sapiens [Laufer 2008]
- 3-[([2-[(3-hydroxypropyl)amino]-9-(1-methylethyl)-9H-purin-6-yl]amino)methyl]phenol; Solanum peruvianum [Hyun 2010]
- 3-[2-(cyclopropylamino)-6-oxo-4,6-dihydro-5H-pyrrolo[3,4-d][1,3]thiazol-5-yl]-N,4-dimethylbenzamide (inhibition of p38alpha MAP kinase); Homo sapiens [Hynes 2008]
- 3-[2-(cyclopropylamino)-6-oxo-4,6-dihydro-5H-pyrrolo[3,4-d][1,3]thiazol-5-yl]-N-ethyl-4-methylbenzamide (inhibition of p38alpha MAP kinase); Homo sapiens [Hynes 2008]
- 3-[4-(N-benzyl-N-methylglycyl)-2,3-dihydro-1H-1,2,3-triazol-1-yl]-N-[5-tert-butyl-2-methoxy-3-[(methylsulfonyl)amino]phenyl]-4-methylbenzamide; Homo sapiens [Cogan 2008]
- 3-[4-(N-benzylglycyl)-2,3-dihydro-1H-1,2,3-triazol-1-yl]-N-[5-tert-butyl-2-methoxy-3-[(methylsulfonyl)amino]phenyl]-4-methylbenzamide (crystal structure analysis of the inhibitor bound to p38); Homo sapiens [Cogan 2008]
- 3-[4-(N-tert-butylglycyl)-2,3-dihydro-1H-1,2,3-triazol-1-yl]-N-[5-tert-butyl-2-methoxy-3-[(methylsulfonyl)amino]phenyl]-4-methylbenzamide; Homo sapiens [Cogan 2008]
- 3-[[1-(2,4-difluorophenyl)-1H-pyrazolo[3,4-d]pyridazin-4-yl]amino]-4-methylbenzamide; Homo sapiens [Wurz 2010]
- 3-[[4-(2-aminopyrimidin-4-yl)-5-(4-fluorophenyl)-1H-imidazol-1-yl]methyl]benzamide; Homo sapiens [Kim 2008]
- 3-[[4-(2-aminopyrimidin-4-yl)-5-(4-fluorophenyl)-1H-imidazol-1-yl]methyl]benzonitrile; Homo sapiens [Kim 2008]
- 3-[[4-(2-aminopyrimidin-4-yl)-5-(4-fluorophenyl)-1H-imidazol-2-yl]methyl]benzonitrile; Homo sapiens [Kim 2008]
- 3-[[4-(4-fluorophenyl)-5-(2-[[(1S)-1-phenylethyl]amino]pyrimidin-4-yl)-1H-imidazol-1-yl]methyl]benzamide; Homo sapiens [Kim 2008]
- 3-[[4-(4-fluorophenyl)-5-(2-[[(1S)-1-phenylethyl]amino]pyrimidin-4-yl)-1H-imidazol-1-yl]methyl]benzonitrile; Homo sapiens [Kim 2008]
- 3-[[4-(4-fluorophenyl)-5-(2-methoxypyrimidin-4-yl)-1H-imidazol-1-yl]methyl]benzamide; Homo sapiens [Kim 2008]
- 3-[[4-(4-fluorophenyl)-5-(2-methoxypyrimidin-4-yl)-1H-imidazol-1-yl]methyl]benzonitrile; Homo sapiens [Kim 2008]
- 3-[[4-(4-fluorophenyl)-5-[2-[(4-methoxybenzyl)amino]pyrimidin-4-yl]-1H-imidazol-1-yl]methyl]benzonitrile; Homo sapiens [Kim 2008]
- 3-[[5-(2-aminopyrimidin-4-yl)-4-(4-fluorophenyl)-1H-imidazol-1-yl]methyl]benzamide; Homo sapiens [Kim 2008]
- 3-[[5-(2-aminopyrimidin-4-yl)-4-(4-fluorophenyl)-1H-imidazol-1-yl]methyl]benzonitrile; Homo sapiens [Kim 2008]
- 3-[[5-(4-fluorophenyl)-4-(2-[[(1S)-1-phenylethyl]amino]pyrimidin-4-yl)-1H-imidazol-1-yl]methyl]benzamide; Homo sapiens [Kim 2008]
- 3-[[5-(4-fluorophenyl)-4-(2-[[(1S)-1-phenylethyl]amino]pyrimidin-4-yl)-1H-imidazol-1-yl]methyl]benzonitrile; Homo sapiens [Kim 2008]
- 3-[[5-(4-fluorophenyl)-4-(2-[[(1S)-1-phenylethyl]amino]pyrimidin-4-yl)-1H-imidazol-2-yl]methyl]benzamide; Homo sapiens [Kim 2008]
- 3-[[5-(4-fluorophenyl)-4-(2-[[(1S)-1-phenylethyl]amino]pyrimidin-4-yl)-1H-imidazol-2-yl]methyl]benzonitrile; Homo sapiens [Kim 2008]
- 3-[[5-(4-fluorophenyl)-4-(2-methoxypyrimidin-4-yl)-1H-imidazol-1-yl]methyl]benzamide; Homo sapiens [Kim 2008]
- 3-[[5-(4-fluorophenyl)-4-(2-methoxypyrimidin-4-yl)-1H-imidazol-1-yl]methyl]benzonitrile; Homo sapiens [Kim 2008]
- 3-[[5-(4-fluorophenyl)-4-(2-methoxypyrimidin-4-yl)-1H-imidazol-2-yl]methyl]benzamide; Homo sapiens [Kim 2008]
- 3-[[5-(4-fluorophenyl)-4-(2-methoxypyrimidin-4-yl)-1H-imidazol-2-yl]methyl]benzonitrile; Homo sapiens [Kim 2008]
- 3-[[5-(4-fluorophenyl)-4-[2-[(4-methoxybenzyl)amino]pyrimidin-4-yl]-1H-imidazol-1-yl]methyl]benzonitrile; Homo sapiens [Kim 2008]
- 3-[[5-(4-fluorophenyl)-4-[2-[(4-methoxybenzyl)amino]pyrimidin-4-yl]-1H-imidazol-2-yl]methyl]benzonitrile; Homo sapiens [Kim 2008]
- 3-[[6-(benzylsulfanyl)-9-(1-methylethyl)-9H-purin-2-yl]amino]propan-1-ol; Solanum peruvianum [Hyun 2010]
- 3-bromo-N-[3-chloro-2-(4-prop-2-en-1-ylpiperazin-1-yl)phenyl]benzamide; Homo sapiens [Shin 2009]
- 4-(2,3-dihydro-1,4-benzodioxin-6-yl)-5-[(5-nitro-1,3,4-thiadiazol-2-yl)sulfanyl]-4H-1,2,4-triazol-3-ol; Homo sapiens [De 2010]
- 4-(2,3-dihydrobenzo[b][1,4]dioxin-6-yl)-5-(nitrothiazol-2-ylthio)-4H-1,2,4-triazol-3-ol; Mammalia [De 2009b]
- 4-(2,4-dimethoxyphenyl)-5-(5-nitrothiazol-2-ylthio)-4H-1,2,4-triazol-3-ol; Mammalia [De 2009b]
- 4-(2,5-dimethoxyphenyl)-5-(5-nitrothiazol-2-ylthio)-4H-1,2,4-triazol-3-ol; Mammalia [De 2009b]
- 4-(2-methoxyphenyl)-5-(5-nitrothiazol-2-ylthio)-4H-1,2,4-triazol-3-ol; Mammalia [De 2009b]
- 4-(3,4-difluorophenyl)-5-(5-nitrothiazol-2-ylthio)-4H-1,2,4-triazol-3-ol; Mammalia [De 2009b]
- 4-(3,4-dimethoxyphenyl)-5-(5-nitrothiazol-2-ylthio)-4H-1,2,4-triazol-3-ol; Mammalia [De 2009b]
- 4-(3,5-dimethoxyphenyl)-5-(5-nitrothiazol-2-ylthio)-4H-1,2,4-triazol-3-ol; Mammalia [De 2009b]
- 4-(3-fluorophenyl)-5-(5-nitrothiazol-2-ylthio)-4H-1,2,4-triazol-3-ol; Mammalia [De 2009b]
- 4-(3-methoxyphenyl)-5-(5-nitrothiazol-2-ylthio)-4H-1,2,4-triazol-3-ol; Mammalia [De 2009b]
- 4-(4-(4-fluorophenyl)-1-methyl-2-(methylsulfanyl)-1H-imidazol-5-yl)-N-[(1S)-1-phenylethyl]pyridin-2-amine; Homo sapiens [Laufer 2008]
- 4-(4-fluorophenyl)-5-(5-nitrothiazol-2-ylthio)-4H-1,2,4-triazol-3-ol; Mammalia [De 2009b]
- 4-(4-methoxyphenyl)-5-(5-nitrothiazol-2-ylthio)-4H-1,2,4-triazol-3-ol; Mammalia [De 2009b]
- 4-(4-nitrophenyl)-5-(5-nitrothiazol-2-ylthio)-4H-1,2,4-triazol-3-ol; Mammalia [De 2009b]
- 4-(4-tert-butylphenyl)-5-(5-nitrothiazol-2-ylthio)-4H-1,2,4-triazol-3-ol; Mammalia [De 2009b]
- 4-([4-[4-(4-fluorophenyl)-1-(2-methoxyethyl)-2-(methylsulfanyl)-1H-imidazol-5-yl]pyridin-2-yl]amino)cyclohexanol; Homo sapiens [Laufer 2008]
- 4-([[2-(benzylamino)-9-(1-methylethyl)-9H-purin-6-yl]amino]methyl)phenol; Solanum peruvianum [Hyun 2010]
- 4-(benzo[d][1,3]dioxol-5-yl)-5-(5-nitrothiazol-2-ylthio)-4H-1,2,4-triazol-3-ol; Mammalia [De 2009b]
- 4-(naphthalen-1-yl)-5-(5-nitrothiazol-2-ylthio)-4H-1,2,4-triazol-3-ol; Mammalia [De 2009b]
- 4-[(1H-benzimidazol-2-ylsulfanyl)methyl]benzoic acid; Homo sapiens [De 2009a]
- 4-[2-(benzylsulfanyl)-4-(4-fluorophenyl)-1H-imidazol-5-yl]-2-chloropyridine; Homo sapiens [Laufer 2008]
- 4-[2-(benzylsulfanyl)-4-(4-fluorophenyl)-1H-imidazol-5-yl]-2-fluoropyridine; Homo sapiens [Laufer 2008]
- 4-[2-(benzylsulfanyl)-4-[3-(trifluoromethyl)phenyl]-1H-imidazol-5-yl]-2-fluoropyridine; Homo sapiens [Laufer 2008]
- 4-[2-(methylsulfanyl)-4-[3-(trifluoromethyl)phenyl]-1H-imidazol-5-yl]-N-(1,2,3,4-tetrahydronaphthalen-1-yl)pyridin-2-amine; Homo sapiens [Laufer 2008]
- 4-[2-(methylsulfanyl)-4-[3-(trifluoromethyl)phenyl]-1H-imidazol-5-yl]-N-(1-phenylethyl)pyridin-2-amine; Homo sapiens [Laufer 2008]
- 4-[2-(methylsulfanyl)-4-[3-(trifluoromethyl)phenyl]-1H-imidazol-5-yl]-N-(2-phenylethyl)pyridin-2-amine; Homo sapiens [Laufer 2008]
- 4-[2-(methylsulfanyl)-4-[3-(trifluoromethyl)phenyl]-1H-imidazol-5-yl]-N-(thiophen-2-ylmethyl)pyridin-2-amine; Homo sapiens [Laufer 2008]
- 4-[3-(4-chlorophenyl)-1H-pyrazol-4-yl]-N-(1-methylethyl)pyrimidin-2-amine; Homo sapiens [Humphries 2009]
- 4-[3-(4-chlorophenyl)-1H-pyrazol-4-yl]-N-(1-methylpiperidin-4-yl)pyrimidin-2-amine; Homo sapiens [Humphries 2009]
- 4-[3-(4-chlorophenyl)-1H-pyrazol-4-yl]-N-cyclohexylpyrimidin-2-amine; Homo sapiens [Humphries 2009]
- 4-[3-(4-chlorophenyl)-1H-pyrazol-4-yl]-N-cyclopentylpyrimidin-2-amine; Homo sapiens [Humphries 2009]
- 4-[3-(4-chlorophenyl)-1H-pyrazol-4-yl]-N-cyclopropylpyrimidin-2-amine; Homo sapiens [Humphries 2009]
- 4-[3-(4-chlorophenyl)-1H-pyrazol-4-yl]-N-methylpyrimidin-2-amine; Homo sapiens [Humphries 2009]
- 4-[3-(4-fluorophenyl)-5-isopropylisoxazol-4-yl]-N-(1(R)-phenylethyl)pyridin-2-amine; Mus musculus [Peifer 2009]
- 4-[3-(4-fluorophenyl)-5-isopropylisoxazol-4-yl]-N-(1(S)-phenylethyl)pyridin-2-amine; Mus musculus [Peifer 2009]
- 4-[3-(4-fluorophenyl)-5-isopropylisoxazol-4-yl]-N-(tetrahydro-2H-pyran-4-yl)pyridin-2-amine; Mus musculus [Peifer 2009]
- 4-[3-(4-fluorophenyl)-6,7-dimethylquinoxalin-2-yl]-N-(1-methylethyl)pyridin-2-amine; Mus musculus [Koch 2010]
- 4-[3-(4-fluorophenyl)quinoxalin-2-yl]-N-(1-phenylethyl)pyridin-2-amine; Mus musculus [Koch 2010]
- 4-[3-(4-fluorophenyl)quinoxalin-2-yl]-N-(3-methylbutan-2-yl)pyridin-2-amine; Mus musculus [Koch 2010]
- 4-[3-(4-fluorophenyl)quinoxalin-2-yl]-N-[(1R)-1-phenylethyl]pyridin-2-amine; Mus musculus [Koch 2010]
- 4-[3-(4-fluorophenyl)quinoxalin-2-yl]-N-[(1S)-1-phenylethyl]pyridin-2-amine; Mus musculus [Koch 2010]
- 4-[3-(4-fluorophenyl)quinoxalin-2-yl]-N-[(R)-3-methylbutan-2-yl]pyridin-2-amine; Mus musculus [Koch 2010]
- 4-[3-(4-fluorophenyl)quinoxalin-2-yl]-N-[(S)-3-methylbutan-2-yl]pyridin-2-amine; Mus musculus [Koch 2010]
- 4-[3-(4-fluorophenyl)quinoxalin-2-yl]-N-isobutylpyridin-2-amine; Mus musculus [Koch 2010]
- 4-[3-(4-fluorophenyl)quinoxalin-2-yl]-N-isopropylpyridin-2-amine; Mus musculus [Koch 2010]
- 4-[3-amino-4-(2,4-difluorobenzoyl)-1-oxidopyridin-2-yl]-3-methyl-N-(2-morpholin-4-ylethyl)benzamide; Homo sapiens [Lumeras 2009]
- 4-[3-amino-4-(2,4-difluorobenzoyl)-1-oxidopyridin-2-yl]-3-methylbenzoic acid; Homo sapiens [Lumeras 2009]

References:
[Kemp 1991] Kemp, B.E.; Pearson, R.B.; House, M. Pseudosubstrate-based peptide inhibitors (1991), Methods Enzymol., 201, 287-304.
[Wang 1997a] Wang, X.S.; Diener, K.; Manthey, C.L.; Wang, S.; Rosenzweig, B.; Bray, J.; Delaney, J.; Cole, C.N.; Chan-Hui, P.Y.; Mantlo, N.; Lichenstein, H.S.; Zukowski, M.; Yao, Z. Molecular cloning and characterization of a novel p38 mitogen-activated protein kinase (1997), J. Biol. Chem., 272, 23668-23674.
[Bain 2003] Bain, J.; McLauchlan, H.; Elliott, M.; Cohen, P. The specificities of protein kinase inhibitors: an update (2003), Biochem. J., 371, 199-204.
[Schwartz 2004] Schwartz, M.A.; Madhani, H.D. Principles of MAP kinase signaling specificity in Saccharomyces cerevisiae (2004), Annu. Rev. Genet., 38, 725-748.
[Fitzgerald 2003] Fitzgerald, C.E.; Patel, S.B.; Becker, J.W.; Cameron, P.M.; Zaller, D.; Pikounis, V.B.; O'Keefe, S.J.; Scapin, G. Structural basis for p38alpha MAP kinase quinazolinone and pyridol-pyrimidine inhibitor specificity (2003), Nat. Struct. Biol., 10, 764-769.
[Uddin 2004] Uddin, S.; Ah-Kang, J.; Ulaszek, J.; Mahmud, D.; Wickrema, A. Differentiation stage-specific activation of p38 mitogen-activated protein kinase isoforms in primary human erythroid cells (2004), Proc. Natl. Acad. Sci. USA, 101, 147-152.
[Westfall 2006] Westfall, P.J.; Thorner, J. Analysis of mitogen-activated protein kinase signaling specificity in response to hyperosmotic stress: use of an analog-sensitive HOG1 allele (2006), Eukaryot. Cell, 5, 1215-1228.
[Patel 2008] Patel, R.; Lebrun, L.A.; Wang, S.; Howett, L.J.; Thompson, P.A.; Appleman, J.R.; Li, B. ATLAS - a high-throughput affinity-based screening technology for soluble proteins: technology application using p38 MAP kinase (2008), Assay Drug Dev. Technol., 6, 55-68.
[Hynes 2008] Hynes, J.; Wu, H.; Pitt, S.; Shen, D.R.; Zhang, R.; Schieven, G.L.; Gillooly, K.M.; Shuster, D.J.; Taylor, T.L.; Yang, X.; McIntyre, K.W.; McKinnon, M.; Zhang, H.; Marathe, P.H.; Doweyko, A.M.; Kish, K.; Kiefer, S.E.; Sack, J.S.; Newitt, J.A.; Barrish, J.C.; Dodd, J.; Leftheris, K. The discovery of (R)-2-(sec-butylamino)-N-(2-methyl-5-(methylcarbamoyl)phenyl) thiazole-5-carboxamide (BMS-640994)-A potent and efficacious p38alpha MAP kinase inhibitor (2008), Bioorg. Med. Chem. Lett., 18, 1762-1767.
[Liu 2008a] Liu, C.; Lin, J.; Pitt, S.; Zhang, R.F.; Sack, J.S.; Kiefer, S.E.; Kish, K.; Doweyko, A.M.; Zhang, H.; Marathe, P.H.; Trzaskos, J.; Mckinnon, M.; Dodd, J.H.; Barrish, J.C.; Schieven, G.L.; Leftheris, K. Benzothiazole based inhibitors of p38alpha MAP kinase (2008), Bioorg. Med. Chem. Lett., 18, 1874-1879.
[Cogan 2008] Cogan, D.A.; Aungst, R.; Breinlinger, E.C.; Fadra, T.; Goldberg, D.R.; Hao, M.H.; Kroe, R.; Moss, N.; Pargellis, C.; Qian, K.C.; Swinamer, A.D. Structure-based design and subsequent optimization of 2-tolyl-(1,2,3-triazol-1-yl-4-carboxamide) inhibitors of p38 MAP kinase (2008), Bioorg. Med. Chem. Lett., 18, 3251-3255.
[Kim 2008] Kim, D.K.; Lim, J.H.; Lee, J.A.; Dewang, P.M. Synthesis and biological evaluation of trisubstituted imidazole derivatives as inhibitors of p38alpha mitogen-activated protein kinase (2008), Bioorg. Med. Chem. Lett., 18, 4006-4010.
[Montalban 2008] Montalban, A.G.; Boman, E.; Chang, C.D.; Ceide, S.C.; Dahl, R.; Dalesandro, D.; Delaet, N.G.; Erb, E.; Gibbs, A.; Kahl, J.; Kessler, L.; Lundstroem, J.; Miller, S.; Nakanishi, H.; Roberts, E.; Saiah, E.; Sullivan, R.; Wang, Z.; Larson, C.J. Reverse alpha-ketoamide-based p38 MAP kinase inhibitors (2008), Bioorg. Med. Chem. Lett., 18, 5456-5459.
[Laufer 2008] Laufer, S.A.; Hauser, D.R.; Domeyer, D.M.; Kinkel, K.; Liedtke, A.J. Design, synthesis, and biological evaluation of novel tri- and tetrasubstituted imidazoles as highly potent and specific ATP-mimetic inhibitors of p38 MAP kinase: focus on optimized interactions with the enzymes surface-exposed front region (2008), J. Med. Chem., 51, 4122-4149.
[Pettus 2008] Pettus, L.H.; Xu, S.; Cao, G.Q.; Chakrabarti, P.P.; Rzasa, R.M.; Sham, K.; Wurz, R.P.; Zhang, D.; Middleton, S.; Henkle, B.; Plant, M.H.; Saris, C.J.; Sherman, L.; Wong, L.M.; Powers, D.A.; Tudor, Y.; Yu, V.; Lee, M.R.; Syed, R.; Hsieh, F.; Tasker, A.S. 3-amino-7-phthalazinylbenzoisoxazoles as a novel class of potent, selective, and orally available inhibitors of p38alpha mitogen-activated protein kinase (2008), J. Med. Chem., 51, 6280-6292.
[Humphries 2009] Humphries, P.S.; Lafontaine, J.A.; Agree, C.S.; Alexander, D.; Chen, P.; Do, Q.Q.; Li, L.Y.; Lunney, E.A.; Rajapakse, R.J.; Siegel, K.; Timofeevski, S.L.; Wang, T.; Wilhite, D.M. Synthesis and SAR of 4-substituted-2-aminopyrimidines as novel c-Jun N-terminal kinase (JNK) inhibitors (2009), Bioorg. Med. Chem. Lett., 19, 2099-2102.
[Shin 2009] Shin, Y.; Chen, W.; Habel, J.; Duckett, D.; Ling, Y.Y.; Koenig, M.; He, Y.; Vojkovsky, T.; LoGrasso, P.; Kamenecka, T.M. Synthesis and SAR of piperazine amides as novel c-jun N-terminal kinase (JNK) inhibitors (2009), Bioorg. Med. Chem. Lett., 19, 3344-3347.
[Wurz 2010] Wurz, R.P.; Pettus, L.H.; Henkle, B.; Sherman, L.; Plant, M.; Miner, K.; McBride, H.J.; Wong, L.M.; Saris, C.J.; Lee, M.R.; Chmait, S.; Mohr, C.; Hsieh, F.; Tasker, A.S. Part 2: Structure-activity relationship (SAR) investigations of fused pyrazoles as potent, selective and orally available inhibitors of p38alpha mitogen-activated protein kinase (2010), Bioorg. Med. Chem. Lett., 20, 1680-1684.
[De 2009a] De, S.K.; Chen, L.H.; Stebbins, J.L.; Machleidt, T.; Riel-Mehan, M.; Dahl, R.; Chen, V.; Yuan, H.; Barile, E.; Emdadi, A.; Murphy, R.; Pellecchia, M. Discovery of 2-(5-nitrothiazol-2-ylthio)benzo[d]thiazoles as novel c-Jun N-terminal kinase inhibitors (2009), Bioorg. Med. Chem., 17, 2712-2717.
[De 2010] De, S.K.; Chen, V.; Stebbins, J.L.; Chen, L.H.; Cellitti, J.F.; Machleidt, T.; Barile, E.; Riel-Mehan, M.; Dahl, R.; Yang, L.; Emdadi, A.; Murphy, R.; Pellecchia, M. Synthesis and optimization of thiadiazole derivatives as a novel class of substrate competitive c-Jun N-terminal kinase inhibitors (2010), Bioorg. Med. Chem., 18, 590-596.
[Hyun 2010] Hyun, T.K.; Havlicek, L.; Strnad, M.; Roitsch, T. Trisubstituted purines are useful tools for developing potent plant mitogen-activated protein kinase inhibitors (2010), Biosci. Biotechnol. Biochem., 74, 553-557.
[Daouti 2009] Daouti, S.; Wang, H.; Li, W.H.; Higgins, B.; Kolinsky, K.; Packman, K.; Specian, A.; Kong, N.; Huby, N.; Wen, Y.; Xiang, Q.; Podlaski, F.J.; He, Y.; Fotouhi, N.; Heimbrook, D.; Niu, H. Characterization of a novel mitogen-activated protein kinase kinase 1/2 inhibitor with a unique mechanism of action for cancer therapy (2009), Cancer Res., 69, 1924-1932.
[Fahrenholz 2009] Fahrenholz, M.; Real, R.; Kueken, A.; Saxena, A.; Orzechowski, H.D. Single low-dose administration of pharmacological inhibitor of mitogen-activated ERK kinase to the adventitia of the injured rat carotid artery suppresses neointima formation and inhibits nuclear ERK signaling (2009), Eur. J. Pharmacol., 617, 90-96.
[Chang 2010] Chang, Y.; Wang, S.J. Hypericin, the active component of St. Johns wort, inhibits glutamate release in the rat cerebrocortical synaptosomes via a mitogen-activated protein kinase-dependent pathway (2010), Eur. J. Pharmacol., 634, 53-61.
[Karcher 2009] Karcher, S.C.; Laufer, S.A. Aza-analogue dibenzepinone scaffolds as p38 mitogen-activated protein kinase inhibitors: design, synthesis, and biological data of inhibitors with improved physicochemical properties (2009), J. Med. Chem., 52, 1778-1782.
[De 2009b] De, S.K.; Stebbins, J.L.; Chen, L.H.; Riel-Mehan, M.; Machleidt, T.; Dahl, R.; Yuan, H.; Emdadi, A.; Barile, E.; Chen, V.; Murphy, R.; Pellecchia, M. Design, synthesis, and structure-activity relationship of substrate competitive, selective, and in vivo active triazole and thiadiazole inhibitors of the c-Jun N-terminal kinase (2009), J. Med. Chem., 52, 1943-1952.
[Lumeras 2009] Lumeras, W.; Caturla, F.; Vidal, L.; Esteve, C.; Balague, C.; Orellana, A.; Dominguez, M.; Roca, R.; Huerta, J.M.; Godessart, N.; Vidal, B. Design, synthesis, and structure-activity relationships of aminopyridine N-oxides, a novel scaffold for the potent and selective inhibition of p38 mitogen activated protein kinase (2009), J. Med. Chem., 52, 5531-5545.
[Aronov 2009] Aronov, A.M.; Tang, Q.; Martinez-Botella, G.; Bemis, G.W.; Cao, J.; Chen, G.; Ewing, N.P.; Ford, P.J.; Germann, U.A.; Green, J.; Hale, M.R.; Jacobs, M.; Janetka, J.W.; Maltais, F.; Markland, W.; Namchuk, M.N.; Nanthakumar, S.; Poondru, S.; Straub, J.; ter Haar, E.; Xie, X. Structure-guided design of potent and selective pyrimidylpyrrole inhibitors of extracellular signal-regulated kinase (ERK) using conformational control (2009), J. Med. Chem., 52, 6362-6368.
[Peifer 2009] Peifer, C.; Abadleh, M.; Bischof, J.; Hauser, D.; Schattel, V.; Hirner, H.; Knippschild, U.; Laufer, S. 3,4-Diaryl-isoxazoles and -imidazoles as potent dual inhibitors of p38alpha mitogen activated protein kinase and casein kinase 1delta (2009), J. Med. Chem., 52, 7618-7630.
[Koch 2010] Koch, P.; Jahns, H.; Schattel, V.; Goettert, M.; Laufer, S. Pyridinylquinoxalines and pyridinylpyridopyrazines as lead compounds for novel p38 alpha mitogen-activated protein kinase inhibitors (2010), J. Med. Chem., 53, 1128-1137.
[Stamboulian 2010] Stamboulian, S.; Choi, J.S.; Ahn, H.S.; Chang, Y.W.; Tyrrell, L.; Black, J.A.; Waxman, S.G.; Dib-Hajj, S.D. ERK1/2 mitogen-activated protein kinase phosphorylates sodium channel Na(v)1.7 and alters its gating properties (2010), J. Neurosci., 30, 1637-1647.
[Hope 2009] Hope, H.R.; Anderson, G.D.; Burnette, B.L.; Compton, R.P.; Devraj, R.V.; Hirsch, J.L.; Keith, R.H.; Li, X.; Mbalaviele, G.; Messing, D.M.; Saabye, M.J.; Schindler, J.F.; Selness, S.R.; Stillwell, L.I.; Webb, E.G.; Zhang, J.; Monahan, J.B. Anti-inflammatory properties of a novel N-phenyl pyridinone inhibitor of p38 mitogen-activated protein kinase: preclinical-to-clinical translation (2009), J. Pharmacol. Exp. Ther., 331, 882-895.
[Koeberle 2015] Koeberle, A.; Pergola, C.; Shindou, H.; Koeberle, S.C.; Shimizu, T.; Laufer, S.A.; Werz, O. Role of p38 mitogen-activated protein kinase in linking stearoyl-CoA desaturase-1 activity with endoplasmic reticulum homeostasis (2015), FASEB J., 29, 2439-2449.
[Ni 2015] Ni, H.; Sheng, X.; Cui, X.; Gu, M.; Liu, Y.; Qi, X.; Xing, S.; Guo, Y. Epidermal growth factor-mediated mitogen-activated protein kinase3/1 pathway is conducive to in vitro maturation of sheep oocytes (2015), PLoS ONE, 10, e0120418.